Relations of Homo sapiens PDPK1 in PANTHER, through Pathway Commons
Pathway Commons derived these pairs by rule from the database's reactions. Any PMIDs belong to those reactions, and may not test the pair.

PDPK1 catalyses a step that precedes the step catalysed by INPP5A; INPPL1.